SNR58 (SGD:S000006449)
Organism: Saccharomyces cerevisiae S288C
Type: Gene Ontology causal activity model

Annotated activities:
- SNR58 acts in rRNA methylation [match to sequence model: PMID 10024243]
- SNR58 has rRNA 2'-O-ribose methylation guide activity [match to sequence model: PMID 10024243]
Other statements:
- SNR58 (located in nucleolus) [curator inference: PMID 10024243]
- SNR58 (part of box C/D methylation guide snoRNP complex) [curator inference: PMID 10024243]